# Tipranavir (INN)
KEGG drug D08605
Also called: Aptivus (TN)

Properties
* Formula: C31H33F3N2O5S
* Exact mass: 602.2062
* Mol weight: 602.67

Efficacy
* Antiviral, HIV protease inhibitor

Diseases
* HIV-1 infection

Targets
* HIV protease

Pathways of the targets
* Viral genome structure (ko03230)
* Viral life cycle - HIV-1 (ko03250)

Class
* Antiviral
* DG03107  Anti-HIV agent
* DG01647  HIV protease inhibitor

Classification
* Anatomical Therapeutic Chemical (ATC) classification > J ANTIINFECTIVES FOR SYSTEMIC USE > J05 ANTIVIRALS FOR SYSTEMIC USE > J05A DIRECT ACTING ANTIVIRALS > J05AE Protease inhibitors > J05AE09 Tipranavir
* USP drug classification > Antivirals > Anti-HIV Agents, Protease Inhibitors (PI) > Tipranavir
* Drug groups > Antiviral > DG03107  Anti-HIV agent > DG01647  HIV protease inhibitor > DG00658  Tipranavir
* Drug classes > Antiviral > DG03107  Anti-HIV agent
* Antimicrobials > Antivirals > Polyprotein cleavage inhibitor > HIV protease inhibitor
* New drug approvals in the USA [br08319.html] > New molecular entities and new therapeutic biological products
* New drug approvals in Europe [br08329.html] > European public assessment reports (EPAR) authorised medicine
* New drug approvals in the USA, Europe and Japan [br08328.html] > Approval dates by FDA, EMA and PMDA

Comment
* Nonpeptidic
* ATC code: J05AE09
* Chemical structure group: DG00658
* Product (DG00658): D08605<US>

Cross-references
* CAS: 174484-41-4
* PubChem: 96025289
* PDB-CCD: TPV[PDBj]
* LigandBox: D08605
